Relations of Homo sapiens SPSB3 in Comparative Toxicogenomics Database, through Pathway Commons

SPSB3 is affected by 17beta-estradiol [PMID 31614463, 32145629]; Arsenic [PMID 25304211]; Licochalcone B [PMID 33647349]; Resveratrol [PMID 19371625]; Selenium [PMID 19244175]; Vitamin E [PMID 19244175]; acrolein [PMID 32699268]; alpha-pinene [PMID 32699268]; aristolochic acid A [PMID 33212167]; bisphenol A [PMID 19371625, 25047013, 25181051, 30816183, 32145629, 32528016]; bortezomib [PMID 20977926]; cisplatin [PMID 27392435]; cobalt dichloride [PMID 19376846]; diuron [PMID 35967413]; ethyl methanesulfonate [PMID 23649840]; formaldehyde [PMID 23649840]; genistein [PMID 19371625]; hydrogen peroxide [PMID 20044591]; methyl methanesulfonate [PMID 23649840]; ozone [PMID 32699268]; silicon dioxide [PMID 34973136]; temozolomide [PMID 31758290]; trichostatin A [PMID 28542535]; tunicamycin [PMID 22378314, 29453283]; urethane [PMID 28818685].
SPSB3 is affected by valproic acid [PMID 25979313, 29154799]; volatile organic compound [PMID 32699268]; zearalenone [PMID 19371625].